A lipid-related gene of Mus musculus (LIPID MAPS Proteome Database).

EC Number: 1.13.11.31
Catalytic Activity: Arachidonate + O(2) = (5Z,8Z,10E,14Z)-(12S)- 12-hydroperoxyicosa-5,8,10,14-tetraenoate.
Cofactor: Name=Fe cation; Xref=ChEBI:CHEBI:24875; Evidence={ECO:0000255 PROSITE-ProRule:PRU00726}; Note=Binds 1 Fe cation per subunit. {ECO:0000255 PROSITE- ProRule:PRU00726};
Function: Non-heme iron-containing dioxygenase that probably catalyzes the stereo-specific peroxidation of free and esterified polyunsaturated fatty acids generating a spectrum of bioactive lipid mediators. May preferentially convert arachidonic acid to (12S)-hydroperoxyeicosatetraenoic acid/(12S)-HPETE. {ECO:0000269 PubMed:8798535, ECO:0000269 PubMed:9037187}.
Pathway: Lipid metabolism; hydroperoxy eicosatetraenoic acid biosynthesis.
Similarity: Belongs to the lipoxygenase family. {ECO:0000305}.
Similarity: Contains 1 lipoxygenase domain. {ECO:0000255 PROSITE- ProRule:PRU00726}.
Similarity: Contains 1 PLAT domain. {ECO:0000255 PROSITE- ProRule:PRU00152}.
Subcellular Location: Cytoplasm {ECO:0000255 PROSITE- ProRule:PRU00726}.
Tissue Specificity: Expressed in epidermis. {ECO:0000269 PubMed:8798535}.
KEGG pathways: Arachidonic acid metabolism; Inflammatory mediator regulation of TRP channels; Serotonergic synapse
GO function: arachidonate 12-lipoxygenase activity (IEA); iron ion binding (IEA)
GO process: arachidonic acid metabolic process (IMP); lipoxygenase pathway (IMP)
GO component: cytoplasm (IEA)
Domains: Lipase/lipooxygenase, PLAT/LH2; Lipoxygenase; Lipoxygenase, C-terminal; Lipoxygenase, conserved site; Lipoxygenase, iron binding site; Lipoxygenase, mammalian; PLAT/LH2 domain

This is Alox12e, arachidonate lipoxygenase, epidermal (Mus musculus).